Phytochemicals
organism not stated, Comparative Toxicogenomics Database, MeSH D064209

Effects on cell and tissue processes:
- Phytochemicals results in decreased cell population proliferation, in Lymphocytes (PMID 20553123)
- Phytochemicals results in increased negative regulation of cell population proliferation, in Tumor Cells, Cultured (PMID 34098044)
- [Phytochemicals binds to Acetylgalactosamine] which results in increased response to lectin (PMID 34098044)
